Candidate Homo sapiens genes, from OCR of the figure and alias matching: COMT, HSD3B1

Caption: Sex steroid hormone biosynthesis and metabolism pathway.
Paper: Repeat polymorphisms in estrogen metabolism genes and prostate cancer risk: results from the Prostate Cancer Prevention Trial. Li Tang, et al. Carcinogenesis. 2011 Oct;32(10):1500-1506. PMC3179424, F1
Pathway figure: Sex steroid hormone biosynthesis and metabolism pathway
